Type: protein
Organism: Homo sapiens

Curated causal relations that act on it:
CNKSR1 (Connector enhancer of kinase suppressor of ras 1) up-regulates the activity of [this protein] by binding.
  Evidence (PMID 26319181): The phosphorylated CNK1 interacts with ephrinB1. The binding of ephrinB1 to CNK1 connects RhoA and p115RhoGEF with ephrinB1-associated MKK4, promoting JNK activation and cell migration.

EFNB1 (Ephrin-B1) up-regulates [this protein] by binding.
  Evidence (PMID 11713248; Homo sapiens): We show here that despite its lack of kinase activity, ephb6 undergoes inducible tyrosine phosphorylation upon stimulation with the eph-b receptor subfamily ligand ephrin-b1. Overexpression of a catalytically active member of the eph-b subfamily, [this protein], resulted in increased ephb6 phosphorylation. [this protein]-induced ephb6 phosphorylation was ligand-dependent and required the functional catalytic activity of [this protein].

[this protein] ([this protein]) up-regulates the activity of [this protein] by phosphorylation at Tyr928 (SAIKMVQyRDSFLTA), Tyr594 (GSPGMKIyIDPFTYE).
  Evidence (PMID 12223469; Cricetulus griseus, CHO cell): Co-immunoprecipitation was used to confirm the interaction of Grb7 with the cytoplasmic domain of [this protein] as well as the full-length receptor in intact cells. This interaction is mediated by the SH2 domain of Grb7 and requires tyrosine autophosphorylation of [this protein]. We also found that [this protein] could phosphorylate Grb7 and mutation of either Tyr-928 or Tyr-594 to Phe decreased this activity.

Regulated entity: EPHB1
Identifier: P54762
Protein name: Ephrin type-B receptor 1